Pathway: glycolysis
Organism: Methanospirillum hungatei JF-1 (strain ATCC 27890 / DSM 864 / NBRC 100397 / JF-1)

Class: Carbohydrate degradation

Sub-pathway: pyruvate from D-glyceraldehyde 3-phosphate
Step 1 of 5: Glyceraldehyde-3-phosphate dehydrogenase, gene gap (Mhun_2462), UniProt Q2FNA2, EC 1.2.1.59
  D-glyceraldehyde 3-phosphate + phosphate + NADP(+) = (2R)-3-phospho-glyceroyl phosphate + NADPH + H(+) [RHEA:10296]
  D-glyceraldehyde 3-phosphate + phosphate + NAD(+) = (2R)-3-phospho-glyceroyl phosphate + NADH + H(+) [RHEA:10300]
  Location: Cytoplasm
  Evidence for the pathway: by sequence model
Step 3 of 5: 2,3-bisphosphoglycerate-dependent phosphoglycerate mutase, gene gpmA (Mhun_2324), UniProt Q2FTH0, EC 5.4.2.11
  (2R)-2-phosphoglycerate = (2R)-3-phosphoglycerate [RHEA:15901]
  Evidence for the pathway: by sequence model
Step 4 of 5: Enolase 1, gene eno1 (Mhun_1018), UniProt Q2FQL9, EC 4.2.1.11
  (2R)-2-phosphoglycerate = phosphoenolpyruvate + H2O [RHEA:10164]
  Cofactors: Mg(2+)
  Location: Cytoplasm. Secreted. Cell surface
  Evidence for the pathway: by sequence model
Step 4 of 5: Enolase 2, gene eno2 (Mhun_1101), UniProt Q2FLB5, EC 4.2.1.11
  (2R)-2-phosphoglycerate = phosphoenolpyruvate + H2O [RHEA:10164]
  Cofactors: Mg(2+)
  Location: Cytoplasm. Secreted. Cell surface
  Evidence for the pathway: by sequence model
Step 4 of 5: Enolase 3, gene eno3 (Mhun_2893), UniProt Q2FTN3, EC 4.2.1.11
  (2R)-2-phosphoglycerate = phosphoenolpyruvate + H2O [RHEA:10164]
  Cofactors: Mg(2+)
  Location: Cytoplasm. Secreted. Cell surface
  Function: Catalyzes the reversible conversion of 2-phosphoglycerate (2-PG) into phosphoenolpyruvate (PEP). It is essential for the degradation of carbohydrates via glycolysis.
  Evidence for the pathway: by sequence model
